Organism: Homo sapiens

Regulation collected from pathway and interaction resources:
- AR (Androgen receptor) regulates transcription of [this gene product] [HTRIdb; PMID 20610535]

Intercellular roles and location: cell surface enzyme, cell surface peptidase, intracellular, receptor, transmembrane, transmembrane predicted

Target: ECE2
Identifier: P0DPD6
Protein name: Endothelin-converting enzyme 2